ECM18 (SGD:S000002532)
Organism: Saccharomyces cerevisiae S288C
Type: Gene Ontology causal activity model

Annotated activities:
- ECM18 has no recorded biological process [no data found: GO_REF:0000015]
- ECM18 has no recorded molecular function [no data found: GO_REF:0000015]
Other statements:
- ECM18 (located in mitochondrion) [high throughput direct assay: PMID 14562095]